Regulon: soxS regulon
Organism: Escherichia coli K-12 MG1655
Source: CoryneRegNet 7
Regulator gene: b4062, DNA-binding transcriptional dual regulator SoxS

Activated targets (37):
Operon starting at b0950
  - pqiA (b0950), intermembrane transport protein PqiA: site AGCAGAAACTGTAAAACGCA, experimental (RegulonDB)
  - pqiB (b0951), intermembrane transport protein PqiB: experimental (RegulonDB)
  - pqiC (b0952), intermembrane transport lipoprotein PqiC: experimental (RegulonDB)
- zwf (b1852), NADP(+)-dependent glucose-6-phosphate dehydrogenase: site CGCTTATCCACCCGTGCGAT, experimental (RegulonDB)
- fpr (b3924), flavodoxin/ferredoxin-NADP(+) reductase: site GAAGGCTCAATCGATCAAAT, experimental (RegulonDB)
- ptsG (b1101), glucose-specific PTS enzyme IIBC component: site TGTTTTGTCAAAATGTGCAA, experimental (RegulonDB)
- sodA (b3908), superoxide dismutase (Mn): site AAGTACGGCATTGATAATCA, experimental (RegulonDB)
Operon starting at b0850
  - rimK (b0852), ribosomal protein S6 modification protein: experimental (RegulonDB)
  - ybjC (b0850), DUF1418 domain-containing protein YbjC: site GTTGCATTAATTGCTAAAAG and AAAGCTATAACTGTTAAACA, experimental (RegulonDB)
  - ybjN (b0853), protein YbjN: experimental (RegulonDB)
  - nfsA (b0851), NADPH-dependent nitro/quinone reductase NfsA: experimental (RegulonDB)
- pgi (b4025), glucose-6-phosphate isomerase: site ACGGCACTAAAACCATCACA, experimental (RegulonDB)
Operon starting at b3035
  - ygiC (b3038), peptide--spermidine ligase YgiC: experimental (RegulonDB)
  - tolC (b3035), outer membrane channel TolC: site ATGGCACGTAACGCCAACCT, experimental (RegulonDB)
  - ygiA (b3036): experimental (RegulonDB)
  - ygiB (b3037), DUF1190 domain-containing protein YgiB: experimental (RegulonDB)
Operon starting at b1378
  - ydbK (b1378), putative pyruvate-flavodoxin oxidoreductase: site TCTGCATTTTCGCTTTTGTG and CATTTTCGCTTTTGTGTCCC, experimental (RegulonDB)
  - ompN (b1377), outer membrane porin N: experimental (RegulonDB)
Operon starting at b0463
  - acrA (b0463), multidrug efflux pump membrane fusion lipoprotein AcrA: site ATGGCACGAAAAACCAAACA, experimental (RegulonDB)
  - acrB (b0462), multidrug efflux pump RND permease AcrB: experimental (RegulonDB)
- nfo (b2159), endonuclease IV: site TCGCATAAACCACTACATCT, experimental (RegulonDB)
- inaA (b2237), putative lipopolysaccharide kinase InaA: site ATCTTAATGAAACGTGTCGT, experimental (RegulonDB)
- acrZ (b0762), multidrug efflux pump accessory protein AcrZ: site ACCGCACAAAAGGGGAGTGC, experimental (RegulonDB)
- nfsB (b0578), NAD(P)H-dependent nitroreductase NfsB: site AAGCGAGAAAAATGCGCTAT, experimental (RegulonDB)
Operon starting at b0873
  - poxB (b0871), pyruvate oxidase: site GAGGCACTAACGGTTAAATA, experimental (RegulonDB)
- fldB (b2895), flavodoxin 2: site TCATTTGATCCATTATGCCT and ATTATGCCTTATTGTGCCGT, experimental (RegulonDB)
Operon starting at b1530
  - marR (b1530), DNA-binding transcriptional repressor MarR: site ATTTAGCAAAACGTGGCATC, experimental (RegulonDB)
  - marA (b1531), DNA-binding transcriptional dual regulator MarA: experimental (RegulonDB)
  - marB (b1532), multiple antibiotic resistance protein MarB: experimental (RegulonDB)
- zinT (b1973), metal-binding protein ZinT: experimental (RegulonDB)
Operon starting at b1612
  - fumC (b1611), fumarase C: site GTTTGGTCTTTCGTGCCATG, experimental (RegulonDB)
- ribA (b1277), GTP cyclohydrolase 2: site CGGAATGGCACAAATCTGTC, experimental (RegulonDB)
Operon starting at b0684
  - fldA (b0684), flavodoxin 1: site GACTGCACACTGTGCTACAT, experimental (RegulonDB)
  - uof (b4637), RyhB-regulated fur leader peptide: experimental (RegulonDB)
  - fur (b0683), DNA-binding transcriptional dual regulator Fur: experimental (RegulonDB)
- acnA (b1276), aconitate hydratase 1: site CTCTTTTATCAATTTGGGTT, experimental (RegulonDB)
- aldA (b1415), aldehyde dehydrogenase A: site GTCGCTCGTTACGTTAAAAA, experimental (RegulonDB)

Repressed targets (2):
- rob (b4396), DNA-binding transcriptional dual regulator Rob: site ATAGCATTTTTTGCTGTTTT, experimental (RegulonDB)
- soxS (b4062), DNA-binding transcriptional dual regulator SoxS: experimental (RegulonDB)
